A human disease entry

## Genes
- (SD, ISSD) SLC17A5 (solute carrier family 17 member 5)
- (French type) GNE (glucosamine (UDP-N-acetyl)-2-epimerase/N-acetylmannosamine kinase)

## Pathways
- Lysosome (hsa04142)
- Amino sugar and nucleotide sugar metabolism (hsa00520)

This disease is Sialuria.
KEGG disease H00147
Category: Inherited metabolic disorder, Lysosomal disease

Salla disease (SD) and infantile sialic acid storage disorder (ISSD) are rare autosomal recessive lysosomal storage diseases caused by mutations in SLC17A5 gene which codes for the protein sialin. Sialin is lysosomal membrane transporter that exports free sialic acid from lysosomes and deficient of sialin results in excessive lysosomal storage of free sialic acid. ISSD has a severe phenotype with infantile onset, while the SD has a milder phenotype with later onset. Both disorders cause developmental delay, and ISSD is generally fatal in early childhood. The differential diagnosis of free sialic acid storage also includes French type sialuria, a disorder due to mutations in the UDP-GlcNAc 2-epimerase (GNE), the key enzyme for the biosynthesis of sialic acid.

## Parent group
- Lysosomal storage disease

## Subgroups
- Infantile sialic acid storage disease
- Sialuria, Finnish type / Salla disease
- Sialuria, French type

## Classification
- Human diseases in ICD-11 classification > 05 Endocrine, nutritional or metabolic diseases > Metabolic disorders > Inborn errors of metabolism > 5C56  Lysosomal diseases

## Cross-references
- ICD-11: 5C56.4
- MeSH: D029461 C562609
- OMIM: 269920 604369 269921

## References
- Mancini GM et al. Lysosomal transport disorders. J Inherit Metab Dis 23:278-92 (2000) doi:10.1023/A:1005640214408
- Kleta R et al. Clinical, biochemical, and molecular diagnosis of a free sialic acid storage disease patient of moderate severity. Mol Genet Metab 82:137-43 (2004) PMID:15172001 [SLC17A5]
- Bork K et al. Enhanced sialylation of EPO by overexpression of UDP-GlcNAc 2-epimerase/ManAc kinase containing a sialuria mutation in CHO cells. FEBS Lett 581:4195-8 (2007) PMID:17706199 [GNE]
